DNA condensation/ segregation

Organism: Bacillus subtilis 168
Source: SubtiWiki functional category

Parent categories: Information processing > Genetics

Genes and their functions:
- codV (BSU_16140): chromosome partitioning
   product: site-specific integrase/recombinase
   reaction: resolution of chromosome dimers by site specific recombination at the dif site (located close to the terminus region on the chromosome)
   localization: cytoplasm (according to Swiss-Prot); assembles on the chromosome at the dif site throughout the cell cycle [PMID 21239579]
- ebfC (BSU_00200): control of chromosome folding
   product: nucleoid-associated protein
   reaction: binds ssDNA [PMID 41118573]
   localization: nucleoid (according to UniProt)
- gyrA (BSU_00070): DNA supercoiling, control of replication initiation, resolution of head-on DNA replication-Transcription conflicts
   product: DNA gyrase (subunit A)
   EC: 5.99.1.3
   reaction: ATP-dependent breakage, passage and rejoining of double-stranded DNA (according to UniProt); decreases dnaA association with the oriC and inhibits replication initiation [PMID 29396913]
   localization: Nucleoid (Homogeneous) [PMID 16479537]; nucleoid-associated in actively growing cells [PMID 9539793]
   essential: yes
- gyrB (BSU_00060): DNA supercoiling, control of replication initiation, resolution of head-on DNA replication-Transcription conflicts
   product: DNA gyrase (subunit B)
   EC: 5.99.1.3
   reaction: ATP-dependent breakage, passage and rejoining of double-stranded DNA (according to UniProt); decreases dnaA association with the oriC and inhibits replication initiation [PMID 29396913]
   effectors: novobiocin binds to the ATP binding site of GyrB and inhibits ATP hydrolysis and enzymatic activity, this results in replication overinitiation [PMID 29396913, 6282812, 368801]; an R138L mutation confers novobiocin resistance [PMID 29396913]
   modification: phosphorylated on Ser-400 [PMID 20509597]
   localization: nucleoid-associated in actively growing cells [PMID 9539793]
   essential: yes
- hbs (BSU_22790): DNA packaging, regulation of nucleoid compaction, required for the initiation of DNA replication
   product: non-specific DNA-binding protein Hbsu
   reaction: binds to curved DNA without apparent sequence specificity [PMID 9894920]; binds to abasic DNA lesions [PMID 37250769]; condenses the bacterial chromosome [PMID 9068655]; hbs-mediated untwisting of the DNA stimulates nth endonuclease activity at AP sites [PMID 21954439]; plays an essential role in the initiation of DNA replication, likely acting to promote origin melting by dnaA, but also has a second dnaA-independent essential function [PMID 35546541]
   effectors: acetylation by yfmK on Lys-80 inhibits DNA binding and nucleoid compaction [PMID 30808761]
   modification: phosphorylated on Arg-61 [PMID 22517742]; phosphorylation on Thr-4 [PMID 17218307]; can be acetylated on Lys-3, Lys-18, Lys-37, Lys-41, Lys-75, Lys-80, and Lys-86 [PMID 27376153], acetylation on Lys-41 results in increased expression of sporulation genes [PMID 41209742]; acetylation by yfmK on Lys-80 inhibits DNA binding and nocleoid compaction [PMID 30808761]; may be acetylated by ydgE on Lys-41 and Lys-86 [PMID 30808761]
   localization: uniformly associated with the nucleoid in vegetative cells and forespores [PMID 21085634, 9068655, 10715001]
   essential: yes
- parA (BSU_40970): forespore chromosome partitioning / negative regulation of Sporulation initiation
   product: negative regulator of Sporulation initiation
   reaction: regulates DNA replication initiation by either inhibiting or activating the DNA replication initiator protein dnaA [PMID 21235642]; regulation of Spo0A expression [PMID 10852876]; has ATPase activity [PMID 36301085]
   effectors: parB inhibits parA dimerization and concomitant DNA-binding activity by stimulating parA ATPase activity [PMID 21235642]; Interactions; exists as ATP-bound dimer an ADP-bound monomer [PMID 36301085]
   localization: polar/ septal at the cell membrane [PMID 20566861]; polar localization depends on the proton motive force [PMID 20566861]
- parB (BSU_40960): chromosome positioning before asymmetric septation
   product: smc-loading protein
   reaction: CTP + H2O —> CDP - H+ + phosphate [PMID 37850647]; forms DNA bridging interactions around parS to condense DNA and earmark the bacterial chromosome for segregation [PMID 29244022]; inhibits parA dimerization and concomitant DNA-binding activity by stimulating parA ATPase activity [PMID 21235642]; recruits the condensin complex to the DNA origin region [PMID 24440393]; the dimer binds specifcally to the centromere-like parS sequence [PMID 25572315]; prevents Z ring assembly over the bacterial nucleoid and helps fine tune the assembly of the Z ring at midcell during the cell cycle [PMID 31152469]
   effectors: binding of CTP stimulates the specific interaction with the parS DNA [PMID 34250901]; hydrolysis of CTP is essential for DNA condensation [PMID 37850647]; CTP promotes the formation of condensates by a low amount of parB at parS sites [PMID 38908027]
   localization: chromosome centromer [PMID 23475963]
- parC (BSU_18100): chromosome segregation and compaction, resolution of head-on DNA replication-Transcription conflicts
   product: subunit of DNA topoisomerase IV
   EC: 5.99.1.-
   reaction: ATP-dependent breakage, passage and rejoining of double-stranded DNA (according to UniProt); binds to abasic DNA lesions [PMID 37250769]
   localization: cytoplasm (Homogeneous) [PMID 16479537]; polar localization in actively growing cells [PMID 9539793]
   essential: yes
- parE (BSU_18090): chromosome segregation and compaction, resolution of head-on DNA replication-Transcription conflicts
   product: subunit of DNA topoisomerase IV
   EC: 5.99.1.-
   reaction: ATP-dependent breakage, passage and rejoining of double-stranded DNA (according to UniProt); binds to abasic DNA lesions [PMID 37250769]
   localization: Nucleoid (Homogeneous) [PMID 16479537]; uniformly distributed throughout the cell [PMID 9539793]
   essential: yes
- rok (BSU_14240): control of genome organization, silencing of horizontally acquired genes
   product: chromosomal loop anchor
   reaction: binds to extended regions of the B. subtilis genome that are characterized by a high A+T content and are known or believed to have been acquired by horizontal gene transfer [PMID 21085634]
   effectors: activity is modulated by interaction with dnaA [PMID 27902860]
- scpA (BSU_23220): segregation of replication origins
   product: DNA segregation and condensation protein
   localization: nucleoid (Multiple) [PMID 16479537]; the condensin (smc)2-scpA-scpB complex forms two bipolar assemblies on the chromosome, one in each cell half, localization depends on parA [PMID 24440393, 23475963]; the condensin (smc)2-scpA-scpB complex is loaded by parB to parS centromeric sites adjacent to the replication origin, travels then from the origin to the terminus at rates >50 kb per minute [PMID 28154080, 24440393, 23475963]
   essential: yes
- scpB (BSU_23210): segregation of replication origins
   product: DNA segregation and condensation protein
   reaction: negatively regulates binding of the scpA NTD to the smc neck region [PMID 28286005]
   localization: nucleoid (Multiple) [PMID 16479537]; the condensin (smc)2-scpA-scpB complex is loaded by parB to parS centromeric sites adjacent to the replication origin, travels then from the origin to the terminus at rates >50 kb per minute [PMID 28154080, 24440393, 23475963]
- sftA (BSU_29805): resolution of chromosome dimers
   product: DNA translocase
   reaction: aids in moving DNA away from the closing septum, binds DNA, DNA-dependent ATPase activity [PMID 19818024]; translocation of non-segregated chromosomes prior to septum closure; the two DNA translocases sftA and spoIIIE synergistically affect chromosome dimer resolution presumably by positioning the dif sites in close proximity, before or after completion of cell division, respectively [PMID 21239579]
   localization: peripheral membrane protein (via N-terminal amphipathic helix) [PMID 35411648]; recruitment to the Z-ring by sepF [PMID 35411648]; 30% of the molecules in the cytoplasm (Homogeneous) [PMID 29439991, 28110333, 16479537]; small fraction at the membrane [PMID 28110333]; 70% of the molecules are septum-bound, co-localizes with ftsZ at nascent division sites, recruitment to the septum depends on FtsA [PMID 29439991, 19788545]
- smc (BSU_15940): segregation of replication origins
   product: chromosome condensation and segregation SMC protein
   reaction: ATPase activity, cycles of ATP hydrolysis are used by the condensin complex to extrude DNA loops [PMID 30100265]
   effectors: ATP-induced DNA-binding results in a more open conformation of the smc dimer, and thus of the condensin complex [PMID 25557547]
   localization: Nucleoid (heterogeneous) [PMID 16479537]; The condensin (smc)2-scpA-scpB complex is loaded by parB to parS centromeric sites adjacent to the replication origin, travels then from the origin to the terminus at rates >50 kb per minute [PMID 28154080],[PMID 24440393],[PMID 23475963]
   essential: yes
- spoIIIE (BSU_16800): chromosome partition during sporulation
   product: ATP-dependent dsDNA translocase required for chromosome partition
   reaction: transports the forespore chromosome across the sporulation septum [PMID 20516200]; translocates septum-entrapped DNA only when septum closure precedes complete segregation of chromosomes [PMID 19818024]; the two DNA translocases sftA and spoIIIE synergistically affect chromosome dimer resolution presumably by positioning the dif sites in close proximity, before or after completion of cell division, respectively [PMID 21239579]; binds DNA sequences named SRS for SpoIIIE recognition sequence, GAGAAGGG [PMID 18391964]
   localization: free diffusion in the membrane, no enrichment at septa [PMID 29439991]; transmembrane domain mediates dynamic localization to active division sites [PMID 20516200]; complexes are recruited to nascent sites of septation, and are subsequently escorted by the constriction machinery to the center of sporulation and division septa [PMID 23667326]; anchored at the edge of a septal pore, stabilized by newly synthesized peptidoglycan and protein-protein interactions across the septum [PMID 33383000]
- topA (BSU_16120): relaxation of negatively supercoiled DNA behind RNA polymerase
   product: DNA topoisomerase I
   EC: 5.99.1.2
   reaction: relaxation of negatively supercoiled DNA; ATP-independent breakage of single-stranded DNA, followed by passage and rejoining (according to UniProt)
- topB (BSU_04260): control of DNA recombination, maintenance of genomic stability
   product: DNA topoisomerase III
   reaction: ATP-independent breakage of single-stranded DNA, followed by passage and rejoining (according to UniProt); binds to abasic and RNA base DNA lesions [PMID 37250769]
   effectors: RecQ controls Topo III (de)catenation activity [PMID 11497238, 10360177]
- whiA (BSU_34750): control of Z ring asembly and chromosome segregation
   product: Cell division protein
   reaction: in Enterococcus faecalis: transcription repressor of the yvcJ-glmR-whiA operon [PMID 38512984]
   localization: localizes to the nucleoid [PMID 24097947]
- xerD (BSU_23510): chromosome partitioning, unloading of SMC complexes
   product: site-specific integrase/recombinase
   reaction: resolution of chromosome dimers by site specific recombination at the dif site (located close to the terminus region on the chromosome); functions as a site-specific unloader of translocating smc-scpA-scpB complexes at the replication terminus [PMID 33472056]
   localization: cytoplasm (according to Swiss-Prot); assembles on the chromosome at the dif site throughout the cell cycle [PMID 21239579]
